Enzyme: UDP-N-acetylglucosamine 6-dehydrogenase
EC 1.1.1.136
Class: Oxidoreductases > Acting on the CH-OH group of donors > With NAD+ or NADP+ as acceptor
Systematic name: UDP-N-acetyl-alpha-D-glucosamine:NAD+ 6-oxidoreductase
Also called: uridine diphosphoacetylglucosamine dehydrogenase; UDP-acetylglucosamine dehydrogenase; UDP-2-acetamido-2-deoxy-D-glucose:NAD oxidoreductase; UDP-GlcNAc dehydrogenase; WbpA; WbpO

[Reaction]
* UDP-N-acetyl-alpha-D-glucosamine + 2 NAD+ + H2O = UDP-2-acetamido-2-deoxy-alpha-D-glucuronate + 2 NADH + 2 H+

[Reactions in KEGG]
* UDP-N-acetyl-alpha-D-glucosamine + 2 NAD+ + H2O <=> UDP-N-acetyl-2-amino-2-deoxy-D-glucuronate + 2 NADH + 2 H+ (R00421)

[Substrates]
* UDP-N-acetyl-alpha-D-glucosamine; NAD+; H2O

[Products]
* UDP-2-acetamido-2-deoxy-alpha-D-glucuronate; NADH; H+

[Pathways]
* O-Antigen nucleotide sugar biosynthesis (map00541)
* Metabolic pathways (map01100)

[Comment]
* This enzyme participates in the biosynthetic pathway for UDP-alpha-D-ManNAc3NAcA (UDP-2,3-diacetamido-2,3-dideoxy-alpha-D-mannuronic acid), an important precursor of B-band lipopolysaccharide.

[Orthologs]
* UDP-N-acetyl-D-glucosamine/UDP-N-acetyl-D-galactosamine dehydrogenase (wbpO, K02474)
* UDP-N-acetyl-D-glucosamine dehydrogenase (wbpA, K13015)
* UDP-N-acetylglucosamine 6-dehydrogenase (tviB, vipA, K22926)

[History]
* EC 1.1.1.136 created 1972, modified 2012

[References]
* Fan DF et al. UDPacetylglucosamine dehydrogenase from Achromobacter georgiopolitanum. Arch Biochem Biophys 135:45-9 (1969) PMID:4312076
* Miller WL et al. Biochemical characterization of WbpA, a UDP-N-acetyl-D-glucosamine 6-dehydrogenase involved in O-antigen biosynthesis in Pseudomonas aeruginosa PAO1. J Biol Chem 279:37551-8 (2004) PMID:15226302
